Caption: Different levels of drug-drug interactions. The figure shows that the effect of combining two drugs can be elicited at the level of target (drugs targeting different sites within the same target via similar or different mechanisms), pathway (drugs targeting different signaling proteins within the same cascade), processes (drugs targeting different processes contributing to the disease phenotype) and patient (where the effect of the drug combination will depend on how the drugs will influence each other’s ADME properties and pharmacological effects).
Paper: Recent advances in combinatorial drug screening and synergy scoring. Tea Pemovska, et al. Curr Opin Pharmacol. 2018 Oct;42:102-110. PMC6219891, F3
Pathway figure: Different levels of drug-drug interactions
